Adgrl3 (MGI:MGI:2441950)
GO-CAM causal activity model. Organism: Mus musculus.

Annotated activities:
- Adgrl3 has protein binding; input Tenm3 [physical interaction: PMID 29414938]